L-tryptophan biosynthesis in Lipomyces starkeyi (Oleaginous yeast)

Class: Amino-acid biosynthesis

Sub-pathway: L-tryptophan from chorismate
Step 3 of 5: N-(5'-phosphoribosyl)anthranilate isomerase, gene TRP1, UniProt Q01128, EC 5.3.1.24
  N-(5-phospho-beta-D-ribosyl)anthranilate = 1-(2-carboxyphenylamino)-1-deoxy-D-ribulose 5-phosphate [RHEA:21540]
